# Pnliprp2 (Pancreatic lipase-related protein 2, P17892), Mus musculus

Lipid metabolism enzyme curated in SwissLipids (SLP:000001480). Curated reactions: 3.

- 1,2,3-tri-(9Z-octadecenoyl)-glycerol + H2O => (9Z)-octadecenoate + di-(9Z)-octadecenoylglycerol + H+ [RHEA:38576]
- H2O + 1,2,3-tributanoylglycerol => H+ + dibutanoylglycerol + butyrate [RHEA:40476]
- H2O + 1,2,3-trioctanoylglycerol => dioctanoylglycerol + octanoate + H+ [RHEA:47865]